Regulon: LexA regulon
Organism: Geobacter uraniumreducens Rf4
Source: RegPrecise 3
Regulator type: Transcription factor
Regulation mode: repressor
Size: 3 genes in 2 operons
Method: comparative genomics reconstruction; positions are relative to the first gene's start codon
Biological process: SOS response
Effector: DNA damage
Regulator family: LexA
Regulator locus tag: Gura_1142
Regulog: LexA - Desulfuromonadales

Regulated operons:
- lexA-Gmet_1440. Site: GGTTATCATTTGACAACT at -30 (score 5.6). Genes: lexA (Gura_1142): SOS-response repressor and protease LexA (EC 3.4.21.88); Gmet_1440 (Gura_1141): Conserved hypothetical protein.
- Gura_0162. Site: GGTTTTCTGATAAAAACC at -168 (score 4.8). Genes: Gura_0162: Predicted restriction-modification system.
